a (2E,14S)-14-methylhexadec-2-enoyl-[acp] (cpd48424) in ModelSEED biochemistry

formula C31H56N3O9PR2S, charge 0; SMILES *[NH2+][C@@H](COP(=O)([O-])OCC(C)(C)[C@@H](O)C(=O)NCCC(=O)NCCSC(=O)/C=C/CCCCCCCCCC[C@@H](C)CC)C(*)=O

Synonyms: a (2E,14S)-14-methylhexadec-2-enoyl-[acyl-carrier protein]

MetaCyc 14-Methyl-Hexadec-2-enoyl-ACPs

Formed in:
- a (3R,14S)-3-hydroxy-14-methylhexadecanoyl-[acp] <=> H2O + a (2E,14S)-14-methylhexadec-2-enoyl-[acp] (rxn57744)
- NAD + a (14S)-14-methylhexadecanoyl-[acp] <=> NADH + H+ + a (2E,14S)-14-methylhexadec-2-enoyl-[acp] (rxn58022)
- NADP + a (14S)-14-methylhexadecanoyl-[acp] <=> NADPH + H+ + a (2E,14S)-14-methylhexadec-2-enoyl-[acp] (rxn58184)